Glucose metabolism pathway
Metabolomic profiling of human lung tumor tissues – nucleotide metabolism as a candidate for therapeutic interventions and biomarkers. Paula Moreno, et al. Mol Oncol. 2018 Oct;12(10):1778-1796. PMC6165994, Figure 2

Glucose metabolism pathway. The heatmap shows the mean of the log‐transformed tumor/normal ratios for metabolites in AC (orange) and squamous cell cancer (blue). Increase (red) or decrease (green) in metabolite level. *P < 0.05, **P < 0.01 and ***P < 0.001.
